Pathway figure: Autophagy-mediated regulation of neutrophil inflammatory responses and its relevance to central nervous system diseases
Paper: Autophagy-mediated regulation of neutrophil inflammatory responses and its relevance to central nervous system diseases. Yuliu Li, et al. Front Aging Neurosci. 2025 Dec 17;17(NA). PMC12838290, F4
Candidate Homo sapiens genes, from OCR of the figure and alias matching: ELK3, EPHB1, SLC6A2, MPO, CAMP, H1-0, H1-1, H1-2, H1-3, H1-4, H1-5, H1-6, H1-7, H1-8, H1-10, H2AB1, H2AJ, H2AZ2, H2AX, MACROH2A1, MACROH2A2, H2AZ1, H2AC1, H2AC6, H2AC7, H2AC12, H2AC14, H2AC21, H2AC20, H2AC25, H2BC1, H2BC3, H2BC5, H2BC9, H2BC11, H2BC12, H2BC13, H2BC14, H2BC15, H2BC17, H2BC18, H2BC19P, H2BC20P, H2BC21, H2BC26, H2BC12L, H2BW2, H2BW1, H3-4, H3-5, H4C7, PRRT2, PRKCA, PRKCB, PRKCD, PRKCE, PRKCG, PRKCH, PRKCI, PRKCQ, PRKCZ, PRKD3, CYBB, DECR1, CYBA, DUOX1, DUOX2, NCF1, NCF2, NCF4, NOX1, NOX3, NOX4, NOX5, RAC1

Caption: NETosis. Neutrophils are stimulated (e.g., by endogenous inducers, PMA, or LPS), triggering receptor binding on the cell membrane, opening membrane channels (not shown) that allow calcium from the endoplasmic reticulum to enter the cytoplasm and increase cytoplasmic calcium levels. The elevated calcium levels stimulate PKC activity, Gp91phox phosphorylation, and the assembly of functional NADPH oxidase, leading to the production of reactive oxygen species (ROS) and nitric oxide (NO) (not shown), which trigger the myeloperoxidase (MPO) pathway. In this pathway, MPO-mediated oxidative activation of neutrophil elastase (NE) is essential for NE to degrade the actin cytoskeleton in the cytoplasm and block phagocytosis. NE is then translocated to the nucleus, where it drives chromatin depolymerisation by processing histones. MPO also promotes chromatin depolymerisation. Morphological changes observed during NETosis include rupture of the nuclear membrane and granule membranes, as well as mixing of nuclear, granule, and cytoplasmic contents. Deimidation of histones and proteolytic cleavage may begin prior to nuclear disintegration and contribute to chromatin depolymerisation. Rupture of the plasma membrane allows the release of extracellular chromatin traps. PKC, protein kinase C; NADPH, nicotinamide adenine dinucleotide phosphate; GP91phox (NOX2), NADPH oxidase 2; MPO, myeloperoxidase; NE, Neutrophil elastase; LL37, Human Cathelicidin Antimicrobial Peptide
